ISPK
Oryctolagus cuniculus, iPTMnet

Note: the organism is that of the substrates

Substrates (phosphorylation sites) (1):
- PPP1R3A (protein phosphatase 1 regulatory subunit 3A): S48 (UniProt); PMID 2123524
